Protein Metabolism (pathway)

ModelSEED model template for mycobacteria. Each reaction is followed by the functional roles that bring it into a model.

H2O + trdox + Peptide-L-methionine <=> trdrd + Peptide-L-methionine (R)-S-oxide (rxn07438; conditional)
  requires: Peptide methionine sulfoxide reductase MsrB (EC 1.8.4.12)